DLD (Homo sapiens): relations recorded in PhosphoSitePlus

DLD has its phosphorylation controlled by RIPK3 [PMID 25814448, 29358703].